MNXR204707: reaction in the MetaNetX namespace

Reaction: ezetimibe (MNXM1370156) [side 1] = ezetimibe (MNXM1370156) [side 2]
Mass and charge balanced. Transport between compartments.
Compounds:
- ezetimibe (MNXM1370156; chebi:49040), C24H21F2NO3, charge 0, SMILES O=C1[C@H](CC[C@H](O)C2=CC=C(F)C=C2)[C@@H](C2=CC=C(O)C=C2)N1C1=CC=C(F)C=C1

The same reaction in each source database:
- VMH EZTMBte: Ezetimibe [cytosol] => Ezetimibe [extracellular]
- VMH EZTMBtepp: Ezetimibe [cytosol] => Ezetimibe [periplasm]
- VMH EZTMBtex: Ezetimibe [extracellular] => Ezetimibe [periplasm]
